Reaction: 6alpha,16beta-Dihydroxycycloartenol <=> 24,25-Epoxy-6alpha,16beta-dihydroxycycloartenol
KEGG reaction R13802

[Equation]
6alpha,16beta-Dihydroxycycloartenol <=> 24,25-Epoxy-6alpha,16beta-dihydroxycycloartenol
